Pathway: peptidoglycan biosynthesis
Organism: Erwinia tasmaniensis (strain DSM 17950 / CFBP 7177 / CIP 109463 / NCPPB 4357 / Et1/99)

Class: Cell wall biogenesis

Member: D-alanine--D-alanine ligase, gene ddl (ETA_07570), UniProt B2VD93, EC 6.3.2.4
  2 D-alanine + ATP = D-alanyl-D-alanine + ADP + phosphate + H(+) [RHEA:11224]
  Cofactors: Mg(2+), Mn(2+)
  Location: Cytoplasm
  Evidence for the pathway: by sequence model
Member: Phospho-N-acetylmuramoyl-pentapeptide-transferase, gene mraY (ETA_07520), UniProt B2VD87, EC 2.7.8.13
  UDP-N-acetyl-alpha-D-muramoyl-L-alanyl-gamma-D-glutamyl-meso-2,6-diaminopimeloyl-D-alanyl-D-alanine + di-trans,octa-cis-undecaprenyl phosphate = di-trans,octa-cis-undecaprenyl diphospho-N-acetyl-alpha-D-muramoyl-L-alanyl-D-glutamyl-meso-2,6-diaminopimeloyl-D-alanyl-D-alanine + UMP [RHEA:28386]
  Cofactors: Mg(2+)
  Location: Cell inner membrane; Multi-pass membrane protein
  Evidence for the pathway: by sequence model
Member: UDP-N-acetylglucosamine 1-carboxyvinyltransferase, gene murA (ETA_03280), UniProt B2VGU0, EC 2.5.1.7
  phosphoenolpyruvate + UDP-N-acetyl-alpha-D-glucosamine = UDP-N-acetyl-3-O-(1-carboxyvinyl)-alpha-D-glucosamine + phosphate [RHEA:18681]
  Location: Cytoplasm
  Function: Cell wall formation. Adds enolpyruvyl to UDP-N-acetylglucosamine.
  Evidence for the pathway: by sequence model
Member: UDP-N-acetylglucosamine--N-acetylmuramyl-(pentapeptide) pyrophosphoryl-undecaprenol N-acetylglucosamine transferase, gene murG (ETA_07550), UniProt B2VD91, EC 2.4.1.227
  di-trans,octa-cis-undecaprenyl diphospho-N-acetyl-alpha-D-muramoyl-L-alanyl-D-glutamyl-meso-2,6-diaminopimeloyl-D-alanyl-D-alanine + UDP-N-acetyl-alpha-D-glucosamine = di-trans,octa-cis-undecaprenyl diphospho-[N-acetyl-alpha-D-glucosaminyl-(1->4)]-N-acetyl-alpha-D-muramoyl-L-alanyl-D-glutamyl-meso-2,6-diaminopimeloyl-D-alanyl-D-alanine + UDP + H(+) [RHEA:31227]
  Location: Cell inner membrane; Peripheral membrane protein; Cytoplasmic side
  Function: Cell wall formation. Catalyzes the transfer of a GlcNAc subunit on undecaprenyl-pyrophosphoryl-MurNAc-pentapeptide (lipid intermediate I) to form undecaprenyl-pyrophosphoryl-MurNAc-(pentapeptide)GlcNAc (lipid intermediate II).
  Evidence for the pathway: by sequence model
Member: Glutamate racemase, gene murI (ETA_01440), UniProt B2VGA6, EC 5.1.1.3
  L-glutamate = D-glutamate [RHEA:12813]
  Evidence for the pathway: by sequence model
